GPR146 (G protein-coupled receptor 146)
Signalling relations curated in SPIKE. Organism: Homo sapiens.

- Upstream: CREB1 activates (+) GPR146 by transcription regulation. CREB1 TF target genes [Sherman 2010, PMID 20864035]